Pathway figure: Conceptual scheme of epigenetic modifications induced by microplastics
Paper: Micro- and Nanoplastics and Functional Nutrients in Human Health: Epigenetic Mechanisms and Cellular Resilience Signaling in Brain Insulin Resistance and the Risk of Alzheimer’s Disease. Cinzia Lombardo, et al. Int J Mol Sci. 2026 Jan;27(1). PMC12785368, F4
Text mining of the figure suggests these Homo sapiens genes: MAPK1, MAPK3, MAPK11, MAPK12, MAPK13, MAPK14, MAPK8, MAPK9, MAPK10, BAX, CASP1, CASP2, CASP4, CASP5, CASP6, CASP8, CASP9, CASP10, CASP12, CASP14, CASP3, CASP7, TNF, WNT1, WNT2, WNT2B, WNT3, WNT3A, WNT4, WNT6, WNT7A, WNT7B, WNT8A, WNT8B, WNT9A, WNT9B, WNT10A, WNT10B, WNT11, WNT16, WNT5A, WNT5B, TGFB1, TGFB2, TGFB3, TLR4, NFKB1, IL1A, IL1B, IL6

Caption: Conceptual scheme of epigenetic modifications induced by microplastics. Activation of various signaling pathways that contribute to upregulating apoptotic processes in neuronal cells. The arrow ↑ is an upregulation; the arrow ↓ is a downregulation
